IgG3 - Ig lambda 1 immunoglobulin complex, constant regions
Organism: Homo sapiens
Complex Portal accession: CPX-6944
Also called: IgG antibody complex
Assembly: Heterotetramer

Membrane-bound or secreted glycoprotein produced by B lymphocytes. In the recognition phase of humoral immunity, the membrane-bound immunoglobulins serve as receptors which, upon binding of a specific antigen, trigger the clonal expansion and differentiation of B lymphocytes into immunoglobulin-secreting plasma cells. Secreted immunoglobulins (also known as antibodies) mediate the effector phase of humoral immunity, which results in the elimination of bound antigens. IgG occurs predominantly in secreted form and is responsible for longlasting humoral immunity.

Properties: Immunoglobulins consist of two heavy (H) and two light (L) chain subunits. All subunits both contain extracellular constant and variable domains; the variable domains are omitted from this entry as they are unique to each B cell. The antigen binding site is formed by three regions of sequence variability (the complementarity determining regions, or CDRs) of one heavy chain pairing with the three CDRs of its associated light chain. The variable domains are assembled by a process called V-(D)-J rearrangement and can then be subjected to somatic hypermutations which, after exposure to antigen and selection, allow affinity maturation for a particular antigen. Thus, each immunoglobulin has two antigen binding sites with remarkable affinity for a specific antigen.

Gene Ontology: plasma membrane (GO:0005886); adaptive immune response (GO:0002250); antigen binding (GO:0003823); immunoglobulin receptor binding (GO:0034987); IgG immunoglobulin complex (GO:0071735); B cell receptor signaling pathway (GO:0050853); extracellular space (GO:0005615)

Components:
IGHG3 (Immunoglobulin heavy constant gamma 3, UniProt P01860), 2 copies
IGLC1 (Immunoglobulin lambda constant 1, UniProt P0CG04), 2 copies

Reactome: R-HSA-182629
Evidence: biological system reconstruction evidence based on inference from background scientific knowledge used in manual assertion (ECO:0005547)
References: PMID 20176268